Reaction: 2-Dehydro-D-glucose + Reduced 2,6-Dichlorophenolindophenol = D-glucose + 2,6-dichloroindophenol
Mass and charge balanced.
Compounds:
- 2-Dehydro-D-glucose (MNXM1104378; keggC:C02779), C6H10O6, charge 0, SMILES O=C1[C@H](O)O[C@H](CO)[C@@H](O)[C@@H]1O
- Reduced 2,6-Dichlorophenolindophenol (MNXM3706; chebi:179421), C12H9Cl2NO2, charge 0, SMILES OC1=CC=C(NC2=CC(Cl)=C(O)C(Cl)=C2)C=C1
- D-glucose (MNXM1364061; chebi:4167), C6H12O6, charge 0, SMILES OC[C@H]1OC(O)[C@H](O)[C@@H](O)[C@@H]1O
- 2,6-dichloroindophenol (MNXM4271; chebi:945), C12H7Cl2NO2, charge 0, SMILES O=C1C(Cl)=CC(=NC2=CC=C(O)C=C2)C=C1Cl

The same reaction in each source database:
- SABIO-RK: D-Glucose + 2,6-Dichloroindophenol = 2-Dehydro-D-glucose + Reduced 2,6-dichlorophenolindophenol

Names: pyranose oxidase
EC numbers: 1.1.3.10 (pyranose oxidase)
Source identifiers: SABIO-RK 10680
MetaNetX MNXR129944
